Reaction: TcrX + TcrY <-> Enzyme-ligand complex (SABIO-RK)

Mycobacterium tuberculosis: histidine kinase (EC 2.7.13.3), tcrY (O69729), tcrX (O69730). Source: Interaction analysis of TcrX/Y two component system from Mycobacterium tuberculosis (PMID 19962420).
  - TcrY + TcrX => Enzyme-ligand complex